Sugar Phosphates
organism not stated, Comparative Toxicogenomics Database, MeSH D013403

Effects on cell and tissue processes:
- Glycogen affects the reaction [[Glucagon results in increased glycogen catabolic process] which results in increased abundance of Sugar Phosphates], in Liver (PMID 8931639)
- [Glycogen affects the reaction [[Glucagon results in increased glycogen catabolic process] which results in increased abundance of Sugar Phosphates]] which affects the degradation of purine, in Liver (PMID 8931639)
